p53 tumor suppression in brain epithelium
p19ARF Is Dispensable for Oncogenic Stress-Induced p53-Mediated Apoptosis and Tumor Suppression In Vivo. Dawn Tolbert, et al. Mol Cell Biol. 2002 Jan;22(1):370-377. PMC134227, F1

p53 tumor suppression in brain epithelium. The diagram depicts previously elucidated steps in the development of choroid plexus tumors in TgT121 mice. (A) Cell-specific expression of the T121 transgene induces proliferation of normally nondividing epithelial cells by inactivating the pRb family proteins pRb, p107, and p130. p53-dependent apoptosis is then activated, as evidenced by the 85% reduction in apoptosis in TgT121;p53−/− mice. (B) Using a genetic approach, we previously showed that E2F1 acts upstream of p53 to induce apoptosis in response to T121. Previously, E2F1 was shown to activate p19ARF transcription, and p19ARF was shown to induce p53 activities by regulating Mdm2 in cultured cells (see the introduction). In the current report, we tested whether this pathway is operative to induce p53-dependent apoptosis and suppression of brain epithelial tumors in vivo.
